helper-component-proteinease (cpd28496) in ModelSEED biochemistry

Synonyms: Hc-Pro; helper component proteinase

MetaCyc helper-component-proteinease

Consumed in:
- H2O + helper-component-proteinease <=> Cleaved-Helper-Comp-Proteinease + Peptides (rxn18128, EC 3.4.22.45)
- H2O + helper-component-proteinease <=> Cleaved-Helper-Comp-Proteinease + Peptides-holder (rxn44966, EC 3.4.22.45)